MNXR100529: H7 mannosyltransferase, endoplasmic reticulum

Reaction: (phosphoethanolaminyl-dimannosyl),(phosphoethanolaminyl)-mannosyl-glucosaminyl-acylphosphatidylinositol (H7) + Dolichyl phosphate D mannose = ({[(mannosyl),(phosphoethanolaminyl)]-dimannosyl},{phosphoethanolaminyl})-mannosyl-glucosaminyl-acylphosphatidylinositol (M4B) + Dolichol phosphate
Not balanced or not checked.
Compounds:
- (phosphoethanolaminyl-dimannosyl),(phosphoethanolaminyl)-mannosyl-glucosaminyl-acylphosphatidylinositol (H7) (MNXM162878; biggM:em2emgacpail_cho)
- Dolichyl phosphate D mannose (MNXM733603; biggM:dolmanp)
- ({[(mannosyl),(phosphoethanolaminyl)]-dimannosyl},{phosphoethanolaminyl})-mannosyl-glucosaminyl-acylphosphatidylinositol (M4B) (MNXM163071; biggM:mem2emgacpail_cho)
- Dolichol phosphate (MNXM51499; hmdb:HMDB0006353), C15H29O4P, charge 0, SMILES CC(C)=CCC/C(C)=C/CCC(C)CCOP(=O)(O)O

The same reaction in each source database:
- BiGG H7MTer (H7 mannosyltransferase, endoplasmic reticulum): Dolichol phosphate C15H27O4P + H+ + ({[(mannosyl),(phosphoethanolaminyl)]-dimannosyl},{phosphoethanolaminyl})-mannosyl-glucosaminyl-acylphosphatidylinositol (M4B) = Dolichyl phosphate D mannose C21H38O9P + (phosphoethanolaminyl-dimannosyl),(phosphoethanolaminyl)-mannosyl-glucosaminyl-acylphosphatidylinositol (H7)
